Organism: Oryza sativa

Steps, following the curated links (steps without a link are placed after those that make their inputs):

1. alpha-D-glucose + ATP => alpha-D-glucose 6-phosphate + ADP [cytosol]
Glc + ATP -> G6P + ADP
Location: cytosol
Enzyme or catalyst: hexokinases, hexokinase activity (EC 2.7.1.1)
Hexokinases catalyze the reaction of cytosolic alpha-D-glucose and ATP to form alpha-D-glucose 6-phosphate and ADP. Nine rice isozymes capable of acting on cytosolic glucose have been identified in complementation studies with hexokinase-deficient mutant yeast strains. One of these, HXK7, has been localized to the cytosol; the localization of the others has not been experimentally established. The nine isozymes differ in the patterns of expression in various plant tissues and in the course of plant development, consistent with the hypothesis that expression of hexokinase plays a role in the differential regulation of glycolysis in specialized tissues (Cho et al. 2006).
Where:
  Glc = alpha-D-glucose
  G6P = alpha-D-glucose 6-phosphate(2-)
  hexokinases = any of HXK7 (LOC_OS05G09500.1), HXK1 (LOC_OS07G26540.1), HXK2 (LOC_OS05G45590.1), hexokinase 3 (LOC_OS01G71320) (HXK3), HXK5 (LOC_OS05G44760.1), HXK6 (LOC_OS01G53930.1), HXK8 (LOC_OS01G09460.1), HXK9 (LOC_OS01G52450.1), HXK10
References, PMID: 16552590
Leads to: step 2
Leads on, in another pathway, to: Glucose-6 phosphate 1-epimerase

2. alpha-D-glucose 6-phosphate <=> fructose-6-phosphate [cytosol]
G6P -> Fru(6)P
Location: cytosol
Enzyme or catalyst: glucose 6-phosphate isomerases, glucose-6-phosphate isomerase activity (EC 5.3.1.9)
Cytosolic glucose 6-phosphate isomerases catalyze the reversible interconversion of alpha-D-glucose 6-phosphate and fructose-6-phosphate. The rice proteins annotated here have not been studied experimentally - their properties are inferred from those of their Arabidopsis thaliana orthologues.
Where:
  Fru(6)P = beta-D-fructofuranose 6-phosphate(2-)
  glucose 6-phosphate isomerases = any of glucose-6-phosphate isomerase A (Os03g0776000), glucose-6-phosphate isomerase B (Os06g0256500), glucose-6-phosphate isomerase (pgi)
Follows, from another pathway: Phosphoglucomutase
Leads to: step 4, step 3

3. D-fructose-6-phosphate + ATP => D-fructose 1,6-bisphosphate + ADP [cytosol]
Fru(6)P + ATP -> F1,6PP + ADP
Location: cytosol
Enzyme or catalyst: 6-phosphofructokinase, ATP-dependent, 6-phosphofructokinase activity (EC 2.7.1.11)
Cytosolic ATP-dependent phosphofructokinases catalyze the physiologically irreversible reaction of D-fructose-6-phosphate and ATP to form D-fructose 1,6-bisphosphate and ADP. The three rice proteins identified here as ATP-dependent phosphofructokinases have not been characterized biochemically but were identified from their close sequence similarities to Arabidopsis thaliana PFK1, 3, and 7 (Mustroph et al. 2007).
Where:
  F1,6PP = beta-D-fructofuranose 1,6-bisphosphate(4-)
  6-phosphofructokinase, ATP-dependent = any of 6-phosphofructokinase (LOC_OS09G30240.1), ATP-dependent, 6-phosphofructokinase (LOC_OS01G09570.1), ATP-dependent, 6-phosphofructokinase (LOC_OS01G53680.1), ATP-dependent
References, PMID: 17485088
Follows, from another pathway: Conversion of G6P to F6P
Leads to: step 5
Leads on, in another pathway, to: Fructose-bisphosphatase; Fructose 1,6-bisphosphate <=> dihydroxyacetone phosphate + glyceraldehyde 3-phosphate

4. D-fructose-6-phosphate + pyrophosphate <=> D-fructose 1,6-bisphosphate + orthophosphate [cytosol]
Fru(6)P + PPi -> F1,6PP + Pi
Location: cytosol
Enzyme or catalyst: pyrophosphate-dependent phosphofructokinase complex, diphosphate-fructose-6-phosphate 1-phosphotransferase activity (EC 2.7.1.90)
The cytosolic pyrophosphate-dependent phosphofructokinase complex catalyzes the reversible reaction of D-fructose-6-phosphate and pyrophosphate to form D-fructose 1,6-bisphosphate and orthophosphate. The rice enzyme complex has not been characterized experimentally. Its composition and activity have been inferred from those of the more extensively studied orthologous Arabidopsis thaliana proteins (Mustroph et al. 2007).
Where:
  pyrophosphate-dependent phosphofructokinase complex = complex of pyrophosphate--fructose 6-phosphate 1-phosphotransferase subunit alpha, pyrophosphate-dependent phosphofructokinase beta (LOC_OS06G13810.1)
  pyrophosphate--fructose 6-phosphate 1-phosphotransferase subunit alpha = any of pyrophosphate-dependent phosphofructokinase alpha (LOC_OS02G48360.1), pyrophosphate-dependent phosphofructokinase alpha (LOC_OS06G22060.1)
References, PMID: 17485088
Leads to: step 5
Leads on, in another pathway, to: Fructose 1,6-bisphosphate <=> dihydroxyacetone phosphate + glyceraldehyde 3-phosphate

5. Fructose 1,6-bisphosphate <=> dihydroxyacetone phosphate + glyceraldehyde 3-phosphate [cytosol]
F1,6PP -> DHAP + GA3P
Location: cytosol
Enzyme or catalyst: fructose-bisphosphate aldolase, fructose-bisphosphate aldolase activity (EC 4.1.2.13)
Cytosolic fructose-bisphosphate aldolase catalyzes the reversible reaction of fructose 1,6-bisphosphate to form dihydroxyacetone phosphate and glyceraldehyde 3-phosphate. The three rice proteins annotated with fructose-bisphosphate aldolase activity were identified on the basis of the sequence similarity to the Arabidopsis thaliana enzyme - they have not been characterized experimentally.
Where:
  DHAP = glycerone phosphate(2-)
  GA3P = D-glyceraldehyde 3-phosphate(2-)
  fructose-bisphosphate aldolase = any of fructose-bisphospate aldolase (LOC_OS01G67860.1) (FBA3), fructose-bisphospate aldolase (LOC_OS05G33380.1) (FBA1), fructose-bisphospate aldolase (LOC_OS08G02700.1) (Os08g0120600), fructose-bisphospate aldolase (LOC_OS10G08022.1) (FBA2)
Leads to: step 12, step 7, step 6
Leads on, in another pathway, to: D-glyceraldehyde 3-phosphate <=> dihydroxyacetone phosphate; Fructose-bisphosphatase

6. dihydroxyacetone phosphate <=> D-glyceraldehyde 3-phosphate [cytosol]
DHAP -> GA3P
Location: cytosol
Enzyme or catalyst: triosephosphate isomerase (LOC_OS01G05490.1), triose-phosphate isomerase activity (EC 5.3.1.1)
Cytosolic triose-phosphate isomerase catalyzes the reversible interconversion of dihydroxyacetone phosphate and D-glyceraldehyde 3-phosphate. The rice protein annotated here has not been studied experimentally - its properties are inferred from those of its Arabidopsis thaliana orthologue.
Leads to: step 7

7. D-glyceraldehyde 3-phosphate + NAD+ + orthophosphate <=> 1,3-bisphospho-D-glycerate + NADH + H+ [cytosol]
GA3P + NAD+ + Pi -> 1,3BPG + NADH + H+
Location: cytosol
Enzyme or catalyst: glyceraldehyde-3-phosphate dehydrogenase (LOC_OS08G03290.1) (GAPC1), glyceraldehyde-3-phosphate dehydrogenase (NAD+) (phosphorylating) activity (EC 1.2.1.12)
Cytosolic glyceraldehyde 3-phosphate dehydrogenase (phosphorylating) catalyzes the reversible reaction of D-glyceraldehyde 3-phosphate, NAD+, and orthophosphate to form 1,3-bisphospho-D-glycerate and NADH + H+. The rice protein annotated here has not been studied experimentally - its properties are inferred from those of its Arabidopsis thaliana orthologue.
Where:
  1,3BPG = 3-phosphonato-D-glyceroyl phosphate(4-)
Leads to: step 8
Leads on, in another pathway, to: 1,3-bisphospho-D-glycerate + ADP <=> 3-phosphoglycerate + ATP; Fructose 1,6-bisphosphate <=> dihydroxyacetone phosphate + glyceraldehyde 3-phosphate

8. 1,3-bisphospho-D-glycerate + ADP <=> 3-phosphoglycerate + ATP [cytosol]
1,3BPG + ADP -> 3PG + ATP
Location: cytosol
Enzyme or catalyst: phosphoglycerate kinase, phosphoglycerate kinase activity (EC 2.7.2.3)
Cytosolic phosphoglycerate kinase catalyzes the reversible reaction of 1,3-bisphospho-D-glycerate and ADP to form 3-phosphoglycerate and ATP. The rice proteins annotated here have not been studied experimentally - their properties are inferred from those of their Arabidopsis thaliana orthologues.
Where:
  3PG = 3-phosphonato-D-glycerate(3-)
  phosphoglycerate kinase = any of phosphoglycerate kinase (LOC_OS02G07260.1) (Os02g0169300), phosphoglycerate kinase (LOC_OS06G45710.1) (Os06g0668200)
Leads to: step 9
Leads on, in another pathway, to: Glyceraldehyde-3-phosphate dehydrogenase (NAD(P)) (phosphorylating)

9. 3-phospho-D-glycerate <=> 2-phospho-D-glycerate [cytosol]
3PG -> 2PG
Location: cytosol
Enzyme or catalyst: phosphoglycerate mutase (2,3-bisphosphoglycerate-independent), phosphoglycerate mutase activity (EC 5.4.2.11, 5.4.2.12)
Cytosolic phosphoglycerate mutase catalyzes the reversible interconversion of 3-phospho-D-glycerate and 2-phospho-D-glycerate. The rice proteins annotated here have not been studied experimentally - their properties are inferred from those of their Arabidopsis thaliana orthologues.
Where:
  2PG = 2-phosphonato-D-glycerate(3-)
  phosphoglycerate mutase (2,3-bisphosphoglycerate-independent) = any of phosphoglycerate mutase (LOC_OS01G60190.1) (2,3-bisphosphoglycerate-independent), phosphoglycerate mutase (LOC_OS03G21260.1) (2,3-bisphosphoglycerate-independent), phosphoglycerate mutase (LOC_OS05G40420.1) (2,3-bisphosphoglycerate-independent)
Leads to: step 10

10. 2-phospho-D-glycerate <=> phosphoenolpyruvate + H2O [cytosol]
2PG -> PEP + H2O
Location: cytosol
Enzyme or catalyst: enolase, phosphopyruvate hydratase activity (EC 4.2.1.11)
Cytosolic enolase catalyzes the reversible reaction of 2-phospho-D-glycerate to form phosphoenolpyruvate and H2O. The rice proteins annotated here have not been studied experimentally - their properties are inferred from those of their Arabidopsis thaliana orthologues.
Where:
  PEP = phosphonatoenolpyruvate
  enolase = any of enolase (LOC_OS03G14450.1), enolase (LOC_OS06G04510.1), enolase (LOC_OS10G08550.1)
Leads to: step 11

11. phosphoenolpyruvate + ADP => pyruvate + ATP [cytosol]
PEP + ADP -> PYR + ATP
Location: cytosol
Enzyme or catalyst: pyruvate kinase (LOC_OS04G58110.1), pyruvate kinase activity (EC 2.7.1.40)
Cytosolic pyruvate kinase catalyzes the physiologically irreversible reaction of phosphoenolpyruvate and ADP to form pyruvate and ATP. The rice protein annotated here has not been studied experimentally - its properties are inferred from those of its Arabidopsis thaliana orthologue.
Where:
  PYR = pyruvate
Leads on, in another pathway, to: Mitochondrial pyruvate uptake

12. D-glyceraldehyde 3-phosphate <=> dihydroxyacetone phosphate [cytosol]
GA3P -> DHAP
Location: cytosol
Enzyme or catalyst: triosephosphate isomerase (LOC_OS01G05490.1), triose-phosphate isomerase activity (EC 5.3.1.1)
Cytosolic triose-phosphate isomerase catalyzes the reversible interconversion of D-glyceraldehyde 3-phosphate and dihydroxyacetone phosphate. The rice protein annotated here has not been studied experimentally - its properties are inferred from those of its Arabidopsis thaliana orthologue.
Leads on, in another pathway, to: dihydroxy-acetone-phosphate+D-erythrose-4-phosphate->D-sedoheptulose-1,7-bisphosphate; Fructose 1,6-bisphosphate <=> dihydroxyacetone phosphate + glyceraldehyde 3-phosphate

13. D-fructose 1,6-phosphate + orthophosphate <=> D-fructose 6-phosphate + pyrophosphate [cytosol]
F1,6PP + Pi -> Fru(6)P + PPi
Location: cytosol
Enzyme or catalyst: pyrophosphate-dependent phosphofructokinase complex, diphosphate-fructose-6-phosphate 1-phosphotransferase activity (EC 2.7.1.90)
The cytosolic pyrophosphate-dependent phosphofructokinase complex catalyzes the reversible reaction of D-fructose 1,6-bisphosphate and orthophosphate to form D-fructose-6-phosphate and pyrophosphate. The rice enzyme complex has not been characterized experimentally. Its composition and activity have been inferred from those of the more extensively studied orthologous Arabidopsis thaliana proteins (Mustroph et al. 2007).
References, PMID: 17485088

Genes (33): FBA1, FBA2, FBA3, GAPC1, HXK10, HXK3, LOC_OS01G05490.1, LOC_OS01G09460.1, LOC_OS01G09570.1, LOC_OS01G52450.1, LOC_OS01G53680.1, LOC_OS01G53930.1, LOC_OS01G60190.1, LOC_OS02G48360.1, LOC_OS03G14450.1, LOC_OS03G21260.1, LOC_OS04G58110.1, LOC_OS05G09500.1, LOC_OS05G40420.1, LOC_OS05G44760.1, LOC_OS05G45590.1, LOC_OS06G04510.1, LOC_OS06G13810.1, LOC_OS06G22060.1, LOC_OS07G26540.1, LOC_OS09G30240.1, LOC_OS10G08550.1, Os02g0169300, Os03g0776000, Os06g0256500, Os06g0668200, Os08g0120600, pgi

Pathway: Cytosolic glycolysis
Plant Reactome R-OSA-1119570; GO: glycolytic process (GO:0006096)

Parent pathway: Carbohydrate metabolism

Data source: RiceCyc
Cytosolic glycolysis, the conversion of hexose to pyruvate, proceeds with the notable feature that fructose 2,6-bisphosphate can be generated from fructose 6-phosphate either in a reaction that consumes ATP or in one that consumes pyrophosphate. As pyrophosphate can be present in substantial amounts (plant cells lack a cytosolic pyrophosphatase enzyme), this second reaction can be a major source of fructose 2,6-bisphosphate.
Experimental studies of glycolysis in rice are very limited, and all the reactions annotated here have been inferred from studies of orthologous proteins in Arabidopsis and other plant species. Analyses of orthology relationships between predicted rice proteins and those of Arabidopsis suggest that the rice genome encodes two or more isozymes of hexokinase, glucose 6-phosphate isomerase, 6-phosphofructokinase (ATP dependent), 6-phosphofructokinase (pyrophosphate dependent), fructose-bisphosphate aldolase, phosphoglycerate kinase, phosphoglycerate mutase, and enolase. The physiological roles of these rice isozymes are unknown, but data from other species suggest that their differential expression may play important roles in regulating development and function of specialized tissues and in stress responses (Plaxton 1996; Fernie et al. 2004).
Recent studies of Arabidopsis cells indicate that, while the enzymes of glycolysis are all present in substantial amounts in the cytosol, they can also be associated with the outer mitochondrial membrane, consistent with the hypothesis that the conversion of hexose to pyruvate may be localized, increasing the efficiency with which pyruvate is generated and enters mitochondria for conversion to acetyl CoA. (Giege et al. 2003).
References, PMID: 15134745, 12953116, 15012287